Automatic matches of the figure's words to Homo sapiens gene names (unchecked): CASP14, TFEB, CASP12, CASP6, CASP2, CASP3, CASP1, CASP7, MAPK8, MAPK10, CASP10, CASP5, CASP8, CASP9, MAPK9, IRF3, CASP4, KRR1, RIPK3

Caption: Apoptosis suppresses necroptosis via caspase-8 cleavage and inactivation of RIP1 and RIP3. Apoptosis also inhibits autophagy by caspase-mediated cleavage of Beclin 1. The necroptosis protein RIP1 negatively regulates TFEB to repress autophagy. ER stress induces apoptosis by activating caspase-12 and -4, JNK, and the interferon regulator factor 3 (IRF3) signaling pathway. ER stress can also induce autophagy via UPR signaling. Autophagy inhibits apoptosis and necrosis by removing damaged mitochondria. Autophagy also relieves ER stress by degrading misfolded proteins and protein aggregates.
Paper: Linking Pathogenic Mechanisms of Alcoholic Liver Disease With Clinical Phenotypes. Laura E. Nagy, et al. Gastroenterology. ;150(8):1756-1768. PMC4887335, Figure 2
Pathway figure: Linking Pathogenic Mechanisms of Alcoholic Liver Disease With Clinical Phenotypes
